Relations of Homo sapiens CSNK2A3 in Comparative Toxicogenomics Database, through Pathway Commons
This database curates links between chemicals and genes. Its gene-to-gene pairs are inferred by rule, often only because both genes are linked to the same chemical, so the cited papers may not show a direct effect.

CSNK2A3 has its state changed by ABCB1 [PMID 15112361, 21798748]; SLC22A1 [PMID 21798748, 24947867]; SLCO1A2 [PMID 21798748, 24947867]; SLCO1B1 [PMID 21798748, 24947867]; SLCO1B3 [PMID 21798748, 24947867]; SLCO2A1 [PMID 21798748, 24947867]; SLCO2B1 [PMID 21798748, 24947867]; SLCO5A1 [PMID 21798748, 24947867].
CSNK2A3 is affected by CGP 52608 [PMID 28238834]; Lactic Acid [PMID 30851411]; aristolochic acid A [PMID 33212167]; cisplatin [PMID 27392435]; nickel sulfate [PMID 22714537]; quercetin; temozolomide [PMID 31758290].
CSNK2A3 is in a complex with RORA.